Bumetanide
Anas platyrhynchos, Comparative Toxicogenomics Database, MeSH D002034

Effects on cell and tissue processes:
- [8-((4-chlorophenyl)thio)cyclic-3',5'-AMP results in increased cellular response to xenobiotic stimulus] which results in increased activity of Bumetanide, in Erythrocytes, Cell Membrane (PMID 2147426)
- [Okadaic Acid results in increased cellular response to xenobiotic stimulus] which results in increased activity of Bumetanide, in Erythrocytes (PMID 2147426)
- staurosporine aglycone inhibits the reaction [[8-((4-chlorophenyl)thio)cyclic-3',5'-AMP results in increased cellular response to xenobiotic stimulus] which results in increased activity of Bumetanide], in Erythrocytes, Cell Membrane (PMID 2147426)
- Bumetanide inhibits the reaction [Norepinephrine results in increased positive regulation of ion transmembrane transporter activity], in Erythrocytes (PMID 2147426)
- Bumetanide inhibits the reaction [[Norepinephrine results in increased positive regulation of ion transmembrane transporter activity] which results in increased uptake of Rubidium], in Erythrocytes (PMID 2147426)
- Bumetanide inhibits the reaction [Okadaic Acid results in increased positive regulation of ion transmembrane transporter activity], in Erythrocytes (PMID 2147426)
- Bumetanide inhibits the reaction [[Okadaic Acid results in increased positive regulation of ion transmembrane transporter activity] which results in increased uptake of Rubidium], in Erythrocytes (PMID 2147426)
- Bumetanide results in decreased positive regulation of ion transmembrane transporter activity, in Erythrocytes (PMID 2147426)
- [Bumetanide results in decreased positive regulation of ion transmembrane transporter activity] which results in increased uptake of Rubidium, in Erythrocytes (PMID 2147426)
